CTPS2 (Homo sapiens): relations recorded in HumanCyc
Pathway Commons derived these pairs by rule from the database's reactions. Any PMIDs belong to those reactions, and may not test the pair.

CTPS2 catalyses a step that follows the step catalysed by GLUL [PMID 8551033, 9359847, 10899599, 16179339, 16267323, 16820675 and 1 more]; SLC38A1 [PMID 10747860, 10891391, 10899599, 10930503, 11325958, 11342143 and 2 more]; SLC38A5 [PMID 10823827, 10899599, 12845534, 16179339]; SLC3A2 [PMID 10734121, 10863037, 10899599, 11546643, 14770310, 16179339 and 1 more]; SLC7A6 [PMID 10899599, 11546643, 14770309, 14770310, 16179339, 18195088].
CTPS2 catalyses a step that precedes the step catalysed by ABAT [PMID 10899599, 16179339]; CANT1 [PMID 10899599, 16179339]; CDS1 [PMID 3718705, 9115637, 9407135, 10899599, 16179339, 16820675]; CDS2 [PMID 9889000, 10899599, 16179339]; CMAS [PMID 9689047, 10899599, 16179339]; CRPPA [PMID 10899599, 16179339, 26923585]; DOLK [PMID 10899599, 12213788, 16179339, 16820675, 17273964, 22242004]; EARS2 [PMID 10899599, 16179339]; EPRS1 [PMID 8188258, 10899599, 16179339, 16820675]; FPGS [PMID 1409616, 8662720, 10777604, 10899599, 16179339, 16820675]; GAD1 [PMID 1924293, 8088791, 10673368, 10899599, 14691540, 16179339 and 3 more]; GAD2 [PMID 1924293, 8088791, 10673368, 10899599, 14691540, 16179339 and 3 more]; GCLC [PMID 7826375, 9675072, 10515893, 10733484, 10899599, 12663448 and 3 more]; GCLM [PMID 7826375, 9675072, 10515893, 10733484, 10899599, 12663448 and 3 more]; GLUL [PMID 8551033, 9359847, 10899599, 16179339, 16267323, 16820675 and 2 more]; GOT1 [PMID 2225456, 3346220, 6930651, 7113743, 7460273, 10899599 and 3 more]; GOT1L1 [PMID 10899599, 16179339]; GPT [PMID 1931970, 9119391, 10899599, 11863375, 16179339, 16820675]; GPT2 [PMID 10899599, 11863375, 16179339]; NAGS [PMID 1296212, 3003500, 4762917, 4797019, 4822504, 5059882 and 6 more]; PCNA [PMID 9889000, 10899599, 16179339]; PCYT1A [PMID 7918629, 9593753, 10899599, 16179339, 16820675]; PCYT1B [PMID 9593753, 10899599, 16179339, 16820675]; PCYT2 [PMID 9083101, 10899599, 16179339, 16820675, 18583706]; PPCS [PMID 10899599, 11923312, 16179339].
CTPS2 catalyses a step that precedes the step catalysed by PROKR2 [PMID 9889000, 10899599, 16179339]; PSAT1 [PMID 10899599, 12633500, 16179339, 16820675]; RIMKLA [PMID 10899599, 16179339, 16820675, 20657015, 21454531, 21644997]; SLC17A6 [PMID 8632143, 10899599, 11432869, 11698620, 12151341, 12811560 and 3 more]; SLC17A7 [PMID 8632143, 10899599, 11001057, 11432869, 11698620, 12151341 and 5 more]; SLC17A8 [PMID 8632143, 10899599, 11432869, 11698620, 12151341, 12811560 and 4 more]; SLC3A2 [PMID 7358676, 10899599, 11417227, 14770310, 15151999, 16179339 and 1 more]; SLC7A11 [PMID 7358676, 10899599, 11417227, 14770310, 15151999, 16179339 and 1 more]; TMEM230 [PMID 9889000, 10899599, 16179339].